Reaction: thiosulfate + O-acetyl-L-serine + Thioredoxin = H(+) + acetate + sulfite + trdox + L-cysteine
Mass and charge balanced.

The same reaction in each source database:
- ModelSEED: H2S2O3 + O-Acetyl-L-serine + trdrd = Acetate + H+ + Sulfite + L-Cysteine + trdox

Names: O3-acetyl-L-serine:thiosulfate 2-amino-2-carboxyethyltransferase (reducing, L-cysteine-forming); O3-Acetyl-L-serine acetate-lyase (adding hydrogen sulfide); O3-acetyl-L-serine acetate-lyase (thiosulfate-reducing, L-cysteine-forming); R04859; cysteine synthase (Thiosulfate); rxn845_m; rxn845_x; rxn845_p; cysteine synthase; O-acetylhomoserine aminocarboxypropyltransferase
EC numbers: 2.5.1.47 (cysteine synthase); 2.5.1.49 (O-acetylhomoserine aminocarboxypropyltransferase)
Source identifiers: ModelSEED rxn05733, ModelSEED rxn33233, ModelSEED rxn33240, ModelSEED rxn33241
MetaNetX MNXR152929
